Caption: Schematic diagram of the Th17 cell differentiation pathway. APC: Antigen-presenting cells; TGF-β: transforming growth factor β; IL: Interleukin; IL-23R: Interleukin-23 receptor 1.
Paper: Interleukin-22 receptor 1 is expressed in multinucleated giant cells: A study on intestinal tuberculosis and Crohn's disease. Zi-Qi Yu, et al. World J Gastroenterol. 2019 May 28;25(20):2473-2488. PMC6543246, F1
Pathway figure: Schematic diagram of the Th17 cell differentiation pathway
